GDP-mannose biosynthesis

Organisms with evidence: Arabidopsis thaliana col, Candida albicans, Escherichia coli K-12 substr. MG1655, Homo sapiens, Pseudomonas aeruginosa, Pyrococcus horikoshii, Saccharomyces cerevisiae, Spinacia oleracea, Sus scrofa
Source: MetaCyc

Reaction steps:
1. α-D-glucose 6-phosphate <=> β-D-fructofuranose 6-phosphate (EC 5.3.1.9; PGLUCISOM-RXN)
   enzyme: phosphoglucose isomerase [Arabidopsis thaliana], encoded by PGI1 (At4g24620); located in plastid
   enzyme: glucose-6-phosphate isomerase [Escherichia coli], encoded by pgi (b4025); inhibited by phosphoenolpyruvate (competitive), D-gluconate 6-phosphate; located in cytosol
   enzyme: phosphohexose isomerase, gene not recorded; inhibited by Hg2+, Ni2+, Sr2+, Zn2+, Cd2+, D-gluconate 6-phosphate (competitive), D-ribulose 5-phosphate (competitive), D-ribose 5-phosphate (competitive)
   enzyme: glucose-6-phosphate isomerase [Saccharomyces cerevisiae], encoded by PGI1 (YBR196C)
   enzyme: glucose-6-phosphate isomerase, gene not recorded (protein cytosolic glucose-6-phosphate isomerase)
   enzyme: glucose-6-phosphate isomerase [Spinacia oleracea], encoded by GPIS; located in cytoplasm
   enzyme: glucose-6-phosphate isomerase [Bifidobacterium bifidum], encoded by pgi
   enzyme: glucose-6-phosphate isomerase [Sulfolobus tokodaii], encoded by ST0242 (STK_02420)
   enzyme: glucose-6-phosphate isomerase [Lactobacillus fermentum], encoded by fruI (Q83XM3)
   enzyme: glucose-6-phosphate isomerase [Lactococcus lactis], encoded by pgi (LL2168)
   enzyme: glucose-6-phosphate isomerase [Homo sapiens], encoded by GPI (P06744)
   enzyme: glucose-6-phosphate isomerase [Mycoplasma pneumoniae], encoded by pgi (MPN_250); located in cytosol
   enzyme: glucose-6-phosphate isomerase [Giardia intestinalis], encoded by GL50803_9115 (E2RTY6)
   enzyme: glucose-6-phosphate isomerase [Pyrococcus furiosus], encoded by pgiA (PF0196)
   enzyme: glucose-6-phosphate isomerase [Thermotoga maritima], encoded by pgi (TM_1385)
   enzyme: glucose-6-phosphate isomerase [Mycobacterium tuberculosis], encoded by pgi (Rv0946c); located in inner membrane (sensu Actinobacteria), cytosol
2. β-D-fructofuranose 6-phosphate <=> D-mannopyranose 6-phosphate (EC 5.3.1.8; MANNPISOM-RXN)
   enzyme: phosphomannose isomerase, gene not recorded
   enzyme: phosphomannose isomerase [Pseudomonas aeruginosa], encoded by algA (PA3551); activated by Co2+, Ni2+, Mg2+, Mn2+; inhibited by L-dithiothreitol
   enzyme: mannose-6-phosphate isomerase [Escherichia coli], encoded by manA (b1613); cofactors: Zn2+; inhibited by 5-phospho-D-arabinonohydroxamate (competitive); located in cytosol
   enzyme: phosphomannose isomerase [Pyrococcus horikoshii], encoded by PH0925 (O58649)
   enzyme: mannose-6-phosphate isomerase [Sulfolobus tokodaii], encoded by ST0242 (STK_02420)
   enzyme: phosphomannose isomerase, gene not recorded; inhibited by 2-deoxy-6-phospho-D-gluconate (competitive), D-erythrose 4-phosphate (competitive), D-mannitol 1-phosphate (competitive), D-mannonate 6-phosphate (competitive)
3. D-mannopyranose 6-phosphate <=> α-D-mannose 1-phosphate (EC 5.4.2.8; PHOSMANMUT-RXN)
   enzyme: phosphomannose mutase [Pyrococcus horikoshii], encoded by PH0923 (O58651)
   enzyme: phosphomannomutase [Mycoplasma pneumoniae], encoded by manB (MPN_066)
   enzyme: phosphomannomutase [Arabidopsis thaliana], encoded by AT2G45790 (At2g45790); activated by α-glucose 1,6-bisphosphate
   enzyme: phosphomannomutase, gene not recorded
   enzyme: phosphomannomutase [Escherichia coli], encoded by cpsG (b2048); located in cytosol
   enzyme: phosphomannomutase [Pseudomonas aeruginosa], encoded by algC (PA5322); cofactors: Mg2+
4. H+ + α-D-mannose 1-phosphate + GTP => GDP-α-D-mannose + diphosphate (EC 2.7.7.13; 2.7.7.13-RXN)
   enzyme: GDP-D-mannose pyrophosphorylase [Sus scrofa], encoded by GMPP (Q9TRF4); activated by Mg2+ (allosteric)
   enzyme: mannose-1-phosphate-guanyltransferase, gene not recorded
   enzyme: GDP-D-mannose pyrophosphorylase [Pyrococcus horikoshii], encoded by PH0925 (O58649)
   enzyme: mannose-1-phosphate guanylyltransferase [Escherichia coli], encoded by cpsB (b2049); located in cytosol
   enzyme: GDP-D-mannose pyrophosphorylase [Pseudomonas aeruginosa], encoded by algA (PA3551); activated by Mn2+, Mg2+; inhibited by L-dithiothreitol
   enzyme: GDP-D-mannose pyrophosphorylase [Arabidopsis thaliana], encoded by CYT1 (At2g39770)

Genes (19): PGI1, pgi, GPIS, ST0242, fruI, GPI, GL50803_9115, pgiA, algA, manA, PH0925, PH0923, manB, AT2G45790, cpsG, algC, GMPP, cpsB, CYT1

Identifier: PWY-5659
Pathway class: GDP-sugar Biosynthesis
Part of: colanic acid building blocks biosynthesis; superpathway of GDP-mannose-derived O-antigen building blocks biosynthesis
Linked pathways: GDP-α-D-mannose -> GDP-L-fucose biosynthesis I (from GDP-D-mannose)
Expected taxonomic range: Archaea; Eukaryota; Bacteria
References: PMID 11447107, 9195935, 3288631, 3053713, 10844699

Summary:
GDP-α-D-mannose is a key substrate in glycoprotein formation. In eukaryotes, D-mannose is a key monosaccharide for the glycosylation of proteins and lipids.

Mannose-containing glycoconjugates, such as protein N- and C-glycans, some O-glycans, glycosylphosphatidylinositol (GPI) protein membrane anchors, and some glycolipids, have a variety of important functions. These functions include the promotion of correct folding, solubility, stability and intracellular sorting of proteins, promoting the enzymatic, hormonal or receptor activity of many proteins, and the formation of cell surface glycocalyces, extracellular matrices and protective cell walls. In addition, glycoproteins are known to play major roles in cell-cell interactions (see protein N-glycosylation (eukaryotic, high mannose)) [PMID 11447107].

GDP-α-D-mannose is the critical metabolite of the mannose activation pathway for glycoconjugate synthesis in eukaryotes, as it is utilized directly or indirectly as a mannose donor for all mannosylation reactions.

In addition, GDP-α-D-mannose is a precursor for the biosynthesis of several important compounds, including GDP-L-fucose (see GDP-L-fucose biosynthesis I (from GDP-D-mannose)) L-ascorbate (see L-ascorbate biosynthesis I (L-galactose pathway)), 2-O-α-mannosyl-D-glycerate (see mannosylglycerate biosynthesis I) and GDP-α-D-rhamnose (see GDP-D-rhamnose biosynthesis).

The crucial role of GDP-α-D-mannose is supported by the finding that deletion of certain genes in this pathway are lethal in Saccharomyces cerevisiae and Candida albicans [PMID 9195935, 10844699, 3288631, 3053713].
